7-methylthioheptylhydroximoyl-glutathione (cpd23399) in ModelSEED biochemistry

formula C18H31N4O7S2, charge -1, mass 480.0; SMILES CSCCCCCC/C(=N/O)SC[C@H](NC(=O)CC[C@H]([NH3+])C(=O)[O-])C(=O)NCC(=O)[O-]; InChIKey JOFREYGWDGCQDK-XUJJJAFJSA-M

Synonyms: (E)-1-(glutathion-S-yl)-N-hydroxy-omega-(methylsulfanyl)heptan-1-imine; (Z)-1-(glutathion-S-yl)-N-hydroxy-omega-(methylsulfanyl)heptan-1-imine

MetaCyc CPD-12399

Formed in:
- GSH + 7-methylthioheptanonitrile oxide => H2O + 7-methylthioheptylhydroximoyl-glutathione (rxn21814)
- O2 + GSH + 7-Methylthioheptanaldoxime + Reduced flavin <=> 2 H2O + H+ + Flavin + 7-methylthioheptylhydroximoyl-glutathione (rxn43445, EC 1.14.14.43)
Consumed in:
- H2O + 7-methylthioheptylhydroximoyl-glutathione <=> L-Glutamate + 7-methylthioheptylhydroximoyl-cysteinylglycine (rxn21822)